Organism: Pelodictyon phaeoclathratiforme (strain DSM 5477 / BU-1)

Regulator: Arginine repressor, gene argR (Ppha_1379), UniProt B4S9U6
  Location: Cytoplasm
  Function: Regulates arginine biosynthesis genes.

Sub-pathway: L-arginine from L-ornithine and carbamoyl phosphate
Step 2 of 3: Argininosuccinate synthase, gene argG (Ppha_1378), UniProt B4S9U5, EC 6.3.4.5
  L-citrulline + L-aspartate + ATP = 2-(N(omega)-L-arginino)succinate + AMP + diphosphate + H(+) [RHEA:10932]
  Location: Cytoplasm
  Evidence for the pathway: by sequence model
Step 3 of 3: Argininosuccinate lyase, gene argH (Ppha_1367), UniProt B4S9T4, EC 4.3.2.1
  2-(N(omega)-L-arginino)succinate = fumarate + L-arginine [RHEA:24020]
  Location: Cytoplasm
  Evidence for the pathway: by sequence model

Sub-pathway: N(2)-acetyl-L-ornithine from L-glutamate
Step 2 of 4: Acetylglutamate kinase, gene argB (Ppha_1381), UniProt B4S9U8, EC 2.7.2.8
  N-acetyl-L-glutamate + ATP = N-acetyl-L-glutamyl 5-phosphate + ADP [RHEA:14629]
  Location: Cytoplasm
  Evidence for the pathway: by sequence model
Step 3 of 4: N-acetyl-gamma-glutamyl-phosphate reductase, gene argC (Ppha_1383), UniProt B4S9V0, EC 1.2.1.38
  N-acetyl-L-glutamate 5-semialdehyde + phosphate + NADP(+) = N-acetyl-L-glutamyl 5-phosphate + NADPH + H(+) [RHEA:21588]
  Location: Cytoplasm
  Function: Catalyzes the NADPH-dependent reduction of N-acetyl-5-glutamyl phosphate to yield N-acetyl-L-glutamate 5-semialdehyde.
  Evidence for the pathway: by sequence model

Pathway: L-arginine biosynthesis (amino-acid biosynthesis) in Pelodictyon phaeoclathratiforme (strain DSM 5477 / BU-1).
